Reaction: 1-Alkyl-sn-glycero-3-phosphoethanolamine + a 1-alkyl-2-(5Z,8Z,11Z,14Z)-eicosatetraenoyl-sn-glycero-3-phosphocholine = 1-Alkyl-sn-glycero-3-phosphocholines + a 1-O-alkyl-2-(5Z,8Z,11Z,14Z)-eicosatetraenoyl-sn-glycero-3-phosphoethanolamine
Not balanced or not checked.
Compounds:
- 1-Alkyl-sn-glycero-3-phosphoethanolamine (MNXM1108124; seedM:cpd12555), C5H13NO6P*, charge 0, SMILES [*]OC[C@@H](O)COP(=O)([O-])OCC[NH3+]
- a 1-alkyl-2-(5Z,8Z,11Z,14Z)-eicosatetraenoyl-sn-glycero-3-phosphocholine (MNXM734206; chebi:28894), C28H49NO7P*, charge 0, SMILES [*]OC[C@H](COP(=O)([O-])OCC[N+](C)(C)C)OC(=O)CCC/C=C\C/C=C\C/C=C\C/C=C\CCCCC
- 1-Alkyl-sn-glycero-3-phosphocholines (MNXM343311; seedM:cpd21771), C9H21NO6P*, charge 0, SMILES [*]COC[C@@H](O)COP(=O)([O-])OCC[N+](C)(C)C
- a 1-O-alkyl-2-(5Z,8Z,11Z,14Z)-eicosatetraenoyl-sn-glycero-3-phosphoethanolamine (MNXM729319; chebi:76251), C25H43NO7P*, charge 0, SMILES [*]OC[C@H](COP(=O)([O-])OCC[NH3+])OC(=O)CCC/C=C\C/C=C\C/C=C\C/C=C\CCCCC

The same reaction in each source database:
- ModelSEED: 1-Alkyl-2-arachidonyl-sn-glycero-3-phosphocholine + 1-Alkyl-sn-glycero-3-phosphoethanolamine = 1-Alkyl-2-arachidonyl-sn-glycero-3-phosphoethanolamine + 1-Alkyl-sn-glycero-3-phosphocholines

Names: 1-organyl-2-arachidonoyl-sn-glycero-3-phosphocholine:1-organyl-2-lyso-sn-glycero-3-phosphoethanolamine arachidonoyltransferase (CoA-independent); 2.3.1.147-RXN.c; glycerophospholipid arachidonoyl-transferase (CoA-independent)
EC numbers: 2.3.1.147 (glycerophospholipid arachidonoyl-transferase (CoA-independent))
Source identifiers: ModelSEED rxn17458
MetaNetX MNXR174032
